A pathway in Homo sapiens.

Interactions (the order is not curated; it follows the arrows of the diagram):
1. KE1018: Activation, Glutamate-gated chloride channels -> KE761: Increased, Chloride conductance
2. KE761: Increased, Chloride conductance is linked to [GABA receptor signaling]
3. KE761: Increased, Chloride conductance -> KE1015: Increased, Neuronal synaptic inhibition
4. KE1015: Increased, Neuronal synaptic inhibition is linked to [GABA and glutamate signalling in epileptogenesis]
5. KE1015: Increased, Neuronal synaptic inhibition -> KE1012: Increased, Inhibitory postsynaptic potential
6. KE1012: Increased, Inhibitory postsynaptic potential is linked to [GABA and glutamate signalling in epileptogenesis]
7. KE1012: Increased, Inhibitory postsynaptic potential -> KE1019: Induction, pharyngeal muscle paralysis
8. KE1019: Induction, pharyngeal muscle paralysis -> KE1016: Inhibition, Feeding
9. KE1016: Inhibition, Feeding -> KE351: Increased Mortality

This is the pathway: Glutamate-gated chloride channel activation inhibiting neurotransmission and leading to mortality
Organism: Homo sapiens. WikiPathways WP5675.
Classified as: brain disease pathway; neuron

Molecular Adverse Outcome Pathway for AOP 161, "Glutamate-gated chloride channel activation leading to neurotransmission inhibition associated mortality". Key Event nodes and the relationships between them are from AOP-Wiki RDF 97191db (2026-08-01); the green pathway nodes are the molecular pathways mapped to each Key Event and approved in the molAOP Builder (snapshot 2026-08-13).

Linked pathways: GABA and glutamate signalling in epileptogenesis; GABA receptor signaling
Notes on components:
- [GABA and glutamate signalling in epileptogenesis]: molAOP Builder mapping: medium confidence, undefined connection; assessment relationship=unclear, basis=likely, specificity=loose, coverage=keysteps; approved 2026-08-13T12:20:13.657748
- [GABA receptor signaling]: molAOP Builder mapping: high confidence, causative connection; assessment relationship=causative, basis=known, specificity=includes, coverage=keysteps; approved 2026-08-13T12:26:13.128082
- [GABA and glutamate signalling in epileptogenesis]: molAOP Builder mapping: medium confidence, other connection; assessment relationship=bidirectional, basis=likely, specificity=loose, coverage=keysteps; approved 2026-08-13T12:20:05.691252
References:
- Martens M et al. (2022) Providing Adverse Outcome Pathways from the AOP-Wiki in a Semantic Web Format to Increase Usability and Accessibility of the Content Appl In Vitro Toxicol. PMID 35388368
- Martens M et al. (2018) Introducing WikiPathways as a Data-Source to Support Adverse Outcome Pathways for Regulatory Risk Assessment of Chemicals and Nanomaterials Front Genet. PMID 30622555